Association of TriC/CCT with target proteins during biosynthesis
Signed pathway graph from Reactome. Organism: Homo sapiens.
Genes (1): SPHK1

CCT/TriC(ADP) activates or gives rise to (+) CCT/TriC:substrate complex
CCT/TriC(ADP):Sphingosine kinase 1 is a complex of CCT/TriC(ADP), SPHK1